Targeting RTK-PI3K-mTOR Axis in Gliomas: An Update
Targeting RTK-PI3K-mTOR Axis in Gliomas: An Update. Mayra Colardo, et al. Int J Mol Sci. 2021 May;22(9):4899. PMC8124221, F2

EGFR/PI3K/mTOR signaling pathway and inhibitory molecules used in preclinical and clinical studies for glioma therapy. Upon binding to its ligand or genetic alterations, EGFR is activated and triggers a series of cascade reactions. Among these reactions, the phosphorylation and the consequent activation of the ERK pathway and the PI3K/mTOR axis regulate cell growth, proliferation, motility, survival, transcription, and protein synthesis. Many molecules have been developed and employed targeting EGFR, PI3K, and mTOR proteins. Recently, mTOR inhibition by Torin1 and AZD8055 has been shown to mediate EGFR internalization and its delivery to lysosomes in GBM cells []. This image was created with BioRender software.

Possible Homo sapiens genes, matched automatically to the figure's text: EGFR, EPHB2, MAPK1, MAPK3, MTOR, PIK3CA, PIK3CB, PIK3CD, PIK3CG, PIK3R3, PIK3R4, PIK3R5, PIK3R6, PIK3R1, PIK3R2, AMELX
